Organism: Homo sapiens
Source: HTRIdb
Content: experimentally verified transcription factor binding to human genes, grouped by technique and paper

Chromatin Immunoprecipitation, PMID 19340300 (1):
CDKN2A

Transcription factor: ZSCAN9 (zinc finger and SCAN domain containing 9)
